Pathway figure: Physiological effects of amyloid precursor protein and its derivatives on neural stem cell biology and signaling pathways involved
Paper: Physiological effects of amyloid precursor protein and its derivatives on neural stem cell biology and signaling pathways involved. Raquel Coronel, et al. Neural Regen Res. 2019 Oct;14(10):1661-1671. PMC6585543, F1

Caption: Proteolytic processing of APP by non-amyloidogenic pathway and amyloidogenic pathway.In the non-amyloidogenic pathway, APP is sequentially cleaved by α-sec and γ-sec generating sAPPα, p3 and AICD fragments. In the amyloidogenic pathway, APP is sequentially cleaved by β-sec and γ-sec generating sAPPβ, Aβ and AICD fragments. In both cases, the APP processing releases functionally active fragments to the extracellular medium (sAPPα, p3, sAPPβ and Aβ peptide) which seem to modulate or influence several signaling pathways (marked in yellow boxes). Also the release of the intracellular fragment AICD seems to act differently according to its processing pathway. In the non-amyloidogenic pathway, AICD is rapidly degraded, while in the amyloidogenic pathway, AICD acts as a transcriptional regulator of several target genes. APP: Amyloid precursor protein; α-sec: α-secretase; β-sec: β-secretase; γ-sec: γ-secretase; sAPPα: soluble APP-α; sAPPβ: soluble APP-β; AICD: intracellular C-terminal domain; Aβ: amyloid-β; Shh: sonic hedgehog; MAPK: mitogen-activated protein kinase; PI3K/AKT: phosphoinositide 3-kinase/protein kinase B.
